Organism: Paraburkholderia xenovorans (strain LB400)

Sub-pathway: cob(II)yrinate a,c-diamide from sirohydrochlorin (anaerobic route)
Step 6 of 10: Cobalt-precorrin-5B C(1)-methyltransferase, gene cbiD (Bxeno_B1741), UniProt Q13MI0, EC 2.1.1.195
  Co-precorrin-5B + S-adenosyl-L-methionine = Co-precorrin-6A + S-adenosyl-L-homocysteine [RHEA:26285]
  Evidence for the pathway: by sequence model

Pathway: adenosylcobalamin biosynthesis (cofactor biosynthesis) in Paraburkholderia xenovorans (strain LB400).
